Slc7a10 (MGI:MGI:1858261)
GO-CAM causal activity model. Organism: Mus musculus.

Annotated activities:
- Slc7a10 acts causally upstream of or within D-alanine transmembrane transport (occurs in cerebellum) [mutant phenotype: PMID 17432963]
- Slc7a10 acts causally upstream of or within neutral amino acid transport [direct assay: PMID 10734121]
- Slc7a10 acts causally upstream of or within D-alanine transmembrane transport (occurs in forebrain) [mutant phenotype: PMID 17432963]
- Slc7a10 acts causally upstream of or within D-serine transmembrane transport (occurs in forebrain) [mutant phenotype: PMID 17432963]
- Slc7a10 acts causally upstream of or within D-serine transmembrane transport (occurs in cerebellum) [mutant phenotype: PMID 17432963]
- Slc7a10 has neutral L-amino acid transmembrane transporter activity [direct assay: PMID 10734121]
- Slc7a10 has protein binding; input Slc3a2 [physical interaction: PMID 10734121]